CH25H (Cholesterol 25-hydroxylase, O95992), Homo sapiens
========================================================

Lipid metabolism enzyme curated in SwissLipids (SLP:000001483). Curated reactions: 1.

- cholesterol + O2 + NADPH + H+ => 25-hydroxycholesterol + H2O + NADP+ [RHEA:46133]